Pathway figure: Lung cancer may present as either airway or parenchymal disease, guiding initial evaluation by IP or TS, respectively
Paper: Integrating interventional pulmonology and thoracic surgery: a multidisciplinary approach to advanced pulmonary care. Kai Swenson, et al. J Thorac Dis. 2026 Feb 06;18(2). PMC12972921, F3

Caption: Lung cancer may present as either airway or parenchymal disease, guiding initial evaluation by IP or TS, respectively. Diagnostic imaging and collaborative evaluation between IP and TS determine the appropriate procedural pathway. The traditional approach involves a staged biopsy followed by MDC review—including Med Onc and Rad Onc—for consideration of neoadjuvant therapy prior to resection. Alternatively, a same-day streamlined approach adopted at The Chest Disease Center includes two integrated pathways: (I) mark and resect and (II) diagnose and resect if malignancy is confirmed, both performed within a single anesthesia episode. These pathways highlight the advantages of a coordinated, multidisciplinary workflow in optimizing lung cancer diagnosis and treatment. The figure was created on an online platform (Canva). The editable online version can be accessed at https://www.canva.com/design/DAGIbMbqQFw/dF4uvGDcFdapwGLcCuitrw/edit?utm_content=DAGIbMbqQFw&utm_campaign=designshare&utm_medium=link2&utm_source=sharebutton. IP, interventional pulmonology; MDC, multidisciplinary conference; Med Onc, medical oncology; Rad Onc, radiation oncology; TS, thoracic surgery
